Pyruvate dehydrogenase complex
Bos taurus, CORUM

The mitochondrial pyruvate dehydrogenase complex (PDC)1 catalyzes the irreversible conversion of pyruvate to acetyl-CoA along with the reduction of NAD+. PDCs from all known sources contain the pyruvate dehydrogenase (E1), the dihydrolipoyl acetyltransferase (E2), and the dihydrolipoyl dehydrogenase (E3) components.

Functions: metabolic process; pyruvate dehydrogenase complex; mitochondrion
Purification: biochemical
Reference: PMID 14638692

Subunits (5):
- DLAT (dihydrolipoamide S-acetyltransferase): Dihydrolipoyllysine-residue acetyltransferase component of pyruvate dehydrogenase complex
- DLD (dihydrolipoamide dehydrogenase): Dihydrolipoyl dehydrogenase
- PDHA1 (pyruvate dehydrogenase E1 subunit alpha 1): Pyruvate dehydrogenase E1 component subunit alpha, somatic form, mitochondrial
- PDHB (pyruvate dehydrogenase E1 subunit beta): Pyruvate dehydrogenase E1 component subunit beta, mitochondrial
- PDHX (pyruvate dehydrogenase complex component X): Pyruvate dehydrogenase protein X component
